Bcl2l1 (MGI:MGI:88139)
GO-CAM causal activity model. Organism: Mus musculus.

Annotated activities:
- Bcl2l1 acts causally upstream of or within intrinsic apoptotic signaling pathway in response to DNA damage [PMID 14517295]
- Bcl2l1 acts causally upstream of or within positive regulation of cell population proliferation [PMID 17267035]
- Bcl2l1 acts causally upstream of or within germ cell development (results in development of spermatogonium) [PMID 10894153]
- Bcl2l1 acts causally upstream of or within negative regulation of neuron apoptotic process (occurs in hippocampus) [PMID 15231831]
- Bcl2l1 acts causally upstream of or within negative regulation of apoptotic process [PMID 10894153, PMID 14517295, PMID 17267035, PMID 8798158]
- Bcl2l1 acts causally upstream of or within positive regulation of apoptotic process [PMID 8798158]
- Bcl2l1 acts causally upstream of or within negative regulation of neuron apoptotic process (occurs in telencephalon) [PMID 9096145]
- Bcl2l1 acts causally upstream of or within spermatogenesis [PMID 10894153]
- Bcl2l1 acts causally upstream of or within extrinsic apoptotic signaling pathway in absence of ligand [PMID 12115603]
- Bcl2l1 acts causally upstream of or within negative regulation of extrinsic apoptotic signaling pathway via death domain receptors (occurs in neuroblast (sensu Vertebrata)) [PMID 26582200]
- Bcl2l1 acts causally upstream of or within response to radiation [PMID 14517295]
- Bcl2l1 acts causally upstream of or within fertilization [PMID 10894153]
- Bcl2l1 acts causally upstream of or within hepatocyte apoptotic process [PMID 10618441]
- Bcl2l1 acts causally upstream of or within response to virus [PMID 15231831]
- Bcl2l1 acts causally upstream of or within negative regulation of neuron apoptotic process (occurs in nervous system) [PMID 11150333]
- Bcl2l1 acts causally upstream of or within neuron apoptotic process [PMID 10618441]
- Bcl2l1 acts causally upstream of or within ovarian follicle development (results in development of ovary primordial follicle) [PMID 10894153]
- Bcl2l1 acts causally upstream of or within cellular response to gamma radiation [PMID 15231831]
- Bcl2l1 acts causally upstream of or within in utero embryonic development [PMID 10618441]
- Bcl2l1 acts causally upstream of or within release of cytochrome c from mitochondria [PMID 17052454]
- Bcl2l1 acts causally upstream of or within male gonad development (results in development of testis) [PMID 10894153]
- Bcl2l1 acts causally upstream of or within response to cycloheximide [PMID 9176392]
- Bcl2l1 acts causally upstream of or within cellular response to amino acid stimulus (occurs in neuron) [PMID 15231831]
- Bcl2l1 acts causally upstream of or within cellular response to alkaloid [PMID 15231831]
- Bcl2l1 acts causally upstream of or within response to cytokine [PMID 9184696]
- Bcl2l1 acts causally upstream of or within cell population proliferation (occurs in liver; acts on population of hepatocyte) [PMID 9176392]
- Bcl2l1 acts causally upstream of or within regulation of growth [PMID 10894153]
- Bcl2l1 acts causally upstream of or within mitochondrion organization [PMID 20671748]
- Bcl2l1 acts causally upstream of or within apoptotic process in bone marrow cell [PMID 10618441]
- Bcl2l1 acts causally upstream of or within germ cell development (results in development of primordial germ cell) [PMID 10894153]
- Bcl2l1 acts causally upstream of or within negative regulation of neuron apoptotic process [PMID 7753802]
- Bcl2l1 has protein binding; input Faim2 [PMID 26582200]
- Bcl2l1 has protein binding; input Bad [PMID 12115603]
- Bcl2l1 has protein binding; input Trp53 [PMID 16151013]
- Bcl2l1 has protein binding; input Ppp1ca [PMID 12115603]
- Bcl2l1 has protein binding; input Bax [PMID 7834748, PMID 8798452]
- Bcl2l1 has protein binding; input Bak1 [PMID 16705087]
- Bcl2l1 has protein binding; input Mfn2 [PMID 20671748]
- Bcl2l1 has protein binding; input Mfn1 [PMID 20671748]
- Bcl2l1 has protein binding; input Bid [PMID 8918887]
Other statements:
- Bcl2l1 (located in cytosol (part of sympathetic nervous system; part of neuron)) [PMID 11980919]
- Bcl2l1 (located in endoplasmic reticulum) [PMID 26582200]
- Bcl2l1 (located in intracellular anatomical structure) [PMID 11146504]
- Bcl2l1 (located in membrane) [PMID 26582200]
- Bcl2l1 (located in mitochondrial membrane (part of sympathetic nervous system; part of neuron)) [PMID 11980919]
- Bcl2l1 (located in mitochondrial outer membrane (part of heart)) [PMID 23530063]
- Bcl2l1 (located in mitochondrion (part of brain)) [PMID 14651853]
- Bcl2l1 (located in mitochondrion (part of liver)) [PMID 14651853]
- Bcl2l1 (located in mitochondrion (part of metanephros)) [PMID 14651853]
- Bcl2l1 (located in mitochondrion) [PMID 7607090]